One subsystem of Curated model of A. baumannii ATCC 19606 (BioModels MODEL2406250008), a genome-scale metabolic model of Acinetobacter baumannii ATCC 19606 = CIP 70.34 = JCM 6841: 1 reaction and 8 genes.

- Acetyl-[acyl-carrier protein] + 7 Malonyl-[acyl-carrier protein] + 14 NADPH -> 14 NADP+ + Hexadecanoyl-[acp] + 7 CO2 + 7 Acyl-carrier protein in the cytoplasm. synthesis of hexadecanoyl-[acyl-carrier protein] (EC 1.1.1.100, 1.3.1.9, 2.3.1.41, 2.3.1.180, 4.2.1.-), encoded by PROKKA_03462 and PROKKA_00604 and (PROKKA_03267 or PROKKA_02588 or PROKKA_02772 or PROKKA_00377) and PROKKA_00091 and PROKKA_02657.

Subsystem: Fatty acid biosynthesis (hexadecanoic acid; c16:0)